Receptor: RPS2
Organism: Arabidopsis thaliana
Protein name: Disease resistance protein RPS2

Ligands in cell-cell communication lists:
- ESM1 (GDSL esterase/lipase ESM1): listed by PlantPhoneDB; from IntAct; from BIOGRID